Organism: Homo sapiens
Category: Metabolic

Description:
Mapa metabólico intregado del Homo sapiens con rutas como el ciclo de Krebs, síntesis de ácido grasos, cadena transportadora de electrones, forsforilación oxidativa etc.

Compounds and other labels in the diagram:
Acetyl-CoA; Adenosine triphosphate; Fumaric acid; Glucose 6-phosphate; Piruvato; Pyruvic acid

Pathway: Mapa Intregado Metabolismo (CV) (PW124309)